Organism: Arabidopsis thaliana
EC: 2.5.1.47

Reactions catalysed:
O-Acetylserine + Hydrogen sulfide => Hydrogen Ion + Acetic acid + L-Cysteine

Function:
Acts as a major cysteine synthase.

Enzyme or complex: Cysteine synthase, chloroplastic/chromoplastic (OASB, UniProt P47999)